# FYV5 regulon

Organism: Saccharomyces cerevisiae S288c
Source: YEASTRACT+
Targets: 4 genes: 0 with DNA binding evidence, 4 with expression evidence, 0 with both
Sign: positive means that the factor raises the gene's expression

RT-PCR - wt vs TF mutant (indirect evidence; Bernard 2015, PMID 26649943). Strain S288c. Condition: mid-log phase - YPD. Genes negatively regulated (3):
ATG14, ATG9, ATG32

Western blot - wt vs TF mutant (indirect evidence; Bernard 2015, PMID 26649943). Strain S288c. Condition: mid-log phase - YPD. Genes negatively regulated (1):
ATG8

Systematic name: YCL058C
Product: Fyv5p
